Glutamylpolyamine synthetase pauA1 (spuI, PA0296)

Organism: Pseudomonas aeruginosa PAO1
Location: Cytoplasmic
General function: glutamine biosynthetic process, nitrogen compound metabolic process, spermidine catabolic process, putrescine catabolic process
Specific function: catalytic activity, glutamate-ammonia ligase activity